Schematic model of the SP1‐MDK‐SDC4‐Ras signaling axis in PCAND
Unraveling the Role of MDK‐SDC4 Interaction in Pancreatic Cancer‐Associated New‐Onset Diabetes by Single‐Cell Transcriptomic Analysis. Zengyu Feng, et al. Adv Sci (Weinh). 2025 Oct;12(39). PMC12533153, F9

A schematic model of the SP1‐MDK‐SDC4‐Ras signaling axis in PCAND. Unlike T2DM, which is characterized primarily by insulin resistance, PCAND is characterized principally by insulin deficiency caused by tumor‐specific products. SP1 directly regulates MDK expression via binding its promoter in PDAC cells. MDK exerts inhibitory effects on beta cell function by directly binding SDC4 receptor and subsequently upregulating Cav1 to downregulate Ras signaling pathway in beta cells. Two TFs including MafA and Pdx1 are crucial for insulin synthesis and secretion. These two factors are in vitro substrates for ERK1/2, and their expression levels were inhibited by MDK‐SDC4 interactions, leading to insulin deficiency and the development of PCAND

Text mining of the figure suggests these Homo sapiens genes: SP1, MDK, SDC4, MAFA, PDX1, CAV1
